peptidyl-prolyl cis-trans isomerase SurA
KEGG ortholog K03771
Symbol: surA
EC: 5.2.1.8

Functional classification
* KEGG Orthology (KO) > Brite Hierarchies > Protein families: genetic information processing > Chaperones and folding catalysts
* Enzymes > 5. Isomerases > 5.2  cis-trans-Isomerases > 5.2.1  cis-trans Isomerases (only sub-subclass identified to date) > 5.2.1.8  peptidylprolyl isomerase
* Chaperones and folding catalysts > Protein folding catalysts > Peptidyl prolyl isomerase > Parvulin

Genes in model organisms
* Escherichia coli K-12 MG1655: surA
* Pseudomonas aeruginosa PAO1: surA

Cross-references
* COG: COG0760
* GO: 0003755

References
* Behrens S et al. The SurA periplasmic PPIase lacking its parvulin domains functions in vivo and has chaperone activity. EMBO J 20:285-94 (2001) PMID:11226178
